Pathway figure: Latex biosynthesis pathway
Paper: Large-scale collection of full-length cDNA and transcriptome analysis in Hevea brasiliensis. Yuko Makita, et al. DNA Res. 2017 Apr;24(2):159-167. PMC5397604, F3
Candidate Homo sapiens genes, from OCR of the figure and alias matching: PDC, PAF1, SMR3B, MDS2, SERPINA3, APEX1, CISH, PMVK, EPCAM, CCL22, GATA3, IDI2, ALYREF, PAFAH1B1, MECOM, CHPT1, DLD, GGPS1, CYP17A1, CTF1, MDC1, CPT2

Caption: Latex biosynthesis pathway and heat maps of scaled expression values (log10(FPKM + 1)) for genes associated with latex biosynthesis. The lines of each heat map represent duplicate genes and the columns represent samples: PB 350 latex, RRIM 901 latex, RRIM 600 latex, RRIM 600 bark, RRIM 600 petiole and RRIM 600 leaf from the left. 37 MVA pathway, 21 MEP pathway and 18 prenyl-PP biosynthetic genes, 7 CPTs, 1 CPTL, 9 REFs and 8 SRPP genes are defined in our draft genome article. In the heat maps, genes were sorted by the expression value in RRIM 600 latex. These figures were drawn by an R package of gplots. Abbreviations in the MVA pathway: PD, pyruvate dehydrogenase; PDC, pyruvate dehydrogenase complex; DLD, dihydrolipoamide dehydrogenase; AACT, acetyl-CoA acetyltransferase; HMGS, hydroxymethyglutaryl coenzyme A synthase; HMG-CoA, hydroxymethylglutaryl coenzyme A; HMGR, hydroxymethyglutaryl coenzyme A reductase; MK, mevalonate kinase; mevalonate-OP, mevalonate monophosphate; PMK, phosphomevalonate kinase; mavalonate-OPP, mevalonate diphosphate; MDC, diphosphomevalonate decarboxylase; in the plastidic MEP pathway: DXS, 1-deoxy-D-xylulose 5-phosphate synthase; DXP, 1-deoxy-D-xylulose-5-phosphate; DXR, 1-deoxy-D-xylulose 5-phosphate reductoisomerase; MEP, 2-C-methyl-D-erythritol 4-phosphate; MCT, 2-C-methyl-D-erythritol 4-phosphate cytidylyltransferase; CDP-ME, 2-C-methyl-D-erythritol-4-phosphate; CMK, 4-(cytidine 5′-diphospho)-2-C-methyl-D-erythritol kinase; CDP-ME2P, 4-(cytidine 5′-diphospho)-2-C-methyl-D-erythritol; MDS, 2-C-methyl-D-erythritol 2,4-cyclodiphosphate synthase; MEcPP, 2-C-methyl-D-erythritol 2,4-cyclodiphosphate; HDS, 4-hydroxy-3-methylbut-2-enyl diphosphate synthase; HMB-PP, 4-hydroxy-3-methyl-but-2-en-1-yl diphosphate; HDR, 4-hydroxy-3-methylbut-2-enyl diphosphate reductase. Corresponding gene IDs are as follow: PD#1:Hb_001638_290, PD#2:Hb_006420_080, PD#3:Hb_132840_110, PD#4:Hb_001500_040, PD#5:Hb_116349_120, PD#6:Hb_001123_160, PD#7:Hb_027506_040, PD#8:Hb_003397_030, PDC#1:Hb_000800_090, PDC#2:Hb_005306_180, PDC#3:Hb_002477_290, PDC#4:Hb_000110_310, PDC#5:Hb_003411_090, PDC#6:Hb_000207_300, PDC#7:Hb_002876_240, DLD#1:Hb_001723_060, DLD#2:Hb_002217_100, DLD#3:Hb_000645_180, DLD#4:Hb_012305_100, AACT#1:Hb_000613_200, AACT#2:Hb_000184_040, AACT#3: Hb_000377_090, AACT#4:Hb_000795_060, HMGS#1:Hb_003207_110, HMGS#2:Hb_000107_440, HMGS#3:Hb_004032_440, HMGS#4:Hb_001153_150, HMGS# 5:Hb_014497_120, HMGS#6:Hb_142382_010, HMGS#7:Hb_000116_530, MK#1:Hb_035273_030, MK#2:Hb_127194_010, MK#3:Hb_002042_080, PMK#1:Hb_002759_250, PMK#2:Hb_116349_100, MDC#1:Hb_00 0539_030, MDC#2:Hb_000721_030, DXS#1:Hb_003185_080, DXS#2:Hb_062135_030, DXS#3:Hb_019 153_040, DXS#4:Hb_ 002473_110, DXS#5:Hb_021596_070, DXS#6:Hb_000046_120, DXS#7:Hb_005628_050, DXS#8:Hb_012796_050, DXS#9:Hb_124247_030, DXR#1:Hb_007520_020, DXR#2:Hb_000922_160, MCT#1:Hb_029142_030, MCT#2:Hb_007576_140, CMK#1:Hb_000453_240, CMK#2:Hb_001975_040, MDS#1:Hb_177215_030, MDS#2:Hb_ 002529_090, HDS#1:Hb_000029_350, HDS#2:Hb_000008_410, HDR#1:Hb_159809_090, HDR#2:Hb_000963_090, IPPI#1:Hb_005686_130, IPPI#2:Hb_000608_190, DMAT#1:Hb_001842_100, DMAT#2:Hb_000428_050, DMAT#3:Hb_000130_260, FPPS#1:Hb_000072_070, FPPS#2:Hb_100414_010, FPPS#3:Hb_011224_160, GGPPS# 1:Hb_1 15919_020, GGPPS#2:Hb_000371_100, GGPPS#3:Hb_134789_010, GGPPS#4:Hb_020367_050, GGPPS#5:Hb_000114_150, GGPPS#6:Hb_002768_080, GGPPS# 7:Hb_000009_180, GGPPS#8:Hb_010672_040, GGPPS#9:Hb_009780_060, GGPPS#10:Hb_001948_040.
